Pathway figure: PI3K/Akt/mTOR, Wnt/Beta-catenin, and JAK/STAT pathways in RCC
Paper: Exploring the role of long non-coding RNAs in renal cell carcinoma: insights into signaling pathways. Hanan A. Rizk, et al. Cancer Cell Int. 2026;26(NA). PMC12860046, F1
Possible Homo sapiens genes, matched automatically to the figure's text: MTOR, LRP6, LRP5, CTNNB1, PTEN, MALAT1, OTUD6B-AS1, APC, HOTAIR, SNHG1, LINC00342, TUG1, LINC00460, PANDAR, DUXAP9, TSC2, TSC1

Caption: Role of PI3K/Akt/mTOR, Wnt/β-catenin, and JAK/STAT pathways in RCC. PI3K/AKT/mTOR Pathway; HOTAIR, MALAT1, GAS5, and LINC00460 modulate this pathway to either promote or inhibit RCC progression. For example, HOTAIR and MALAT1 enhance tumor growth and metastasis, whereas GAS5 acts as a suppressor that indirectly enhances the expression of PTEN by directly inhibiting the expression of miR-21a-5p. WNT/β-catenin Pathway; HOTAIR, MALAT1, and TUG1 activate this pathway, promoting cell proliferation and migration. Conversely, OTUD6B-AS1 inhibits WNT/β-catenin signaling, reducing tumor aggressiveness. JAK/STAT Pathway; SNHG1 influences immune escape and tumor microenvironment through STAT activation. SNHG1 enhances immune evasion via the STAT3/PD-L1 axis
